A tailoring enzyme of natural product biosynthesis.

Cofactors: Heme, Fe
Defining step of scabrirubin biosynthesis. Previously referenced retired MIBiG ID BGC0003121.

Reaction 1: biaryl bond formation. W-W biaryl crosslink formation
  CC[C@H](C)[C@H](NC(=O)[C@H](Cc1ccccc1)NC(=O)[C@H](Cc1c[nH]c2ccccc12)NC(=O)[C@@H](N)[C@@H](C)O)C(=O)N[C@@H](Cc1c[nH]c2ccccc12)C(=O)N[C@@H](Cc1ccc(O)cc1)C(=O)N[C@@H](CO)C(=O)O => CC[C@H](C)[C@@H]1NC(=O)[C@H](Cc2ccccc2)NC(=O)[C@@H](NC(=O)[C@@H](N)[C@@H](C)O)Cc2c[nH]c3cccc(c23)-n2cc(c3ccccc32)C[C@@H](C(=O)N[C@@H](Cc2ccc(O)cc2)C(=O)N[C@@H](CO)C(=O)O)NC1=O (Biaryl-bond formation in the scabrirubin precursor peptide TWFIWYS before final cleavage) [intermediate]
  reaction SMARTS: [#6:1]-[#6:2]-[#6@@:3](-[#6@@:5](/[#6:39](-[#7:41]\[#6@:42](-[#6:53](-[#7:55]\[#6@:56](-[#6:65](-[#7:67]/[#6@:68](-[#6:71](-[#8:73])=[#8:72])-[#6:69]-[#8:70])=[#8:66])-[#6:57]-[#6:58]1:[#6:64]:[#6:63]:[#6:61](-[#8:62]):[#6:60]:[#6:59]:1)=[#8:54])-[#6:43]-[#6:44]1:[#6:52]2:[#6:47](:[#6:48]:[#6:49]:[#6:50]:[#6:51]:2):[#7:46]:[#6:45]:1)=[#8:40])-[#7:6]-[#6:7](\[#6@@:9](-[#7:17]-[#6:18](\[#6@@:20](-[#7:31]-[#6:32](-[#6@:34](-[#6@:36](-[#8:38])\[#6:37])/[#7:35])=[#8:33])-[#6:21]-[#6:22]1:[#6:30]2:[#6:25](:[#6:26]:[#6:27]:[#6:28]:[#6:29]:2):[#7:24]:[#6:23]:1)=[#8:19])-[#6:10]-[#6:11]1:[#6:16]:[#6:15]:[#6:14]:[#6:13]:[#6:12]:1)=[#8:8])/[#6:4]>>[#6:1]-[#6:2]-[#6@@:3](-[#6@:5]1/[#6:39](-[#7:41]\[#6@:42](-[#6:53](-[#7:55]\[#6@:56](-[#6:65](-[#7:67]/[#6@:68](-[#6:71](-[#8:73])=[#8:72])-[#6:69]-[#8:70])=[#8:66])-[#6:57]-[#6:58]2:[#6:59]:[#6:60]:[#6:61](-[#8:62]):[#6:63]:[#6:64]:2)=[#8:54])-[#6:43]-[#6:44]2:[#6:52]3:[#6:47](:[#6:48]:[#6:49]:[#6:50]:[#6:51]:3):[#7&H0:46](-[#6:29]3:[#6:30]4:[#6:25](:[#6:26]:[#6:27]:[#6:28]:3):[#7:24]:[#6:23]:[#6:22]:4-[#6:21]-[#6@:20](-[#7:31]-[#6:32](-[#6@:34](-[#6@:36](-[#8:38])\[#6:37])/[#7:35])=[#8:33])\[#6:18](=[#8:19])-[#7:17]-[#6@@:9](-[#6:10]-[#6:11]3:[#6:12]:[#6:13]:[#6:14]:[#6:15]:[#6:16]:3)\[#6:7](=[#8:8])-[#7:6]-1):[#6:45]:2)=[#8:40])/[#6:4]
  evidence: Heterologous expression; doi:10.1039/D4SC03469D

References: doi:10.1039/D4SC03469D

The enzyme is ScaB/EmbB, Cytochrome P450 (MITE MITE0000173; uniprot UPI00039B9B9D, genpept MYS84939.1).